CFTR
Organism: Homo sapiens
Identifier: P13569
Protein name: Cystic fibrosis transmembrane conductance regulator

Regulation collected from pathway and interaction resources:
1. NHERF1 (Na(+)/H(+) exchange regulatory cofactor NHE-RF1) activates CFTR [BioGRID, DIP, DOMINO, ELM, HINT, HPRD, InnateDB, IntAct, KEGG, LMPID, Lit-BM-17, PDZBase, SPIKE, Wang; PMID 10852925, 19446522, 12471024, 9671706, 11304524, 9677412, 11158634, 12403779, 12615054, 12621035, 15553237, 17110338, 17244609, 18754678, 26618866, 31324722, 9613608, 28360110, 17145710]
2. PRKACA (cAMP-dependent protein kinase catalytic subunit alpha) activates (majority of sources) or inhibits CFTR [HPRD, KEGG, PhosphoPoint, PhosphoSite, SIGNOR, iPTMnet, phosphoELM; PMID 1377674, 92316961, 11053017, 14602047, 15657296, 1716180, 19328185, 21455600, 23060444, 25330774, 25867080, 28003367, 28242698, 30600261, 32102849, 7530719, 9385646, 19095655]
3. GOPC (Golgi-associated PDZ and coiled-coil motif-containing protein) inhibits CFTR [DOMINO, HINT, HPRD, InnateDB, IntAct, PDZBase, SIGNOR, SPIKE; PMID 12471024, 11707463, 16331976, 17158866, 18754678, 28360110, 17145710]
4. HSPA8 (Heat shock cognate 71 kDa protein) inhibits CFTR [BioGRID, HINT, SIGNOR, SPIKE; PMID 10666020, 21697503, 10982807, 26618866, 29924966, 21148293, 19878303]
5. PRKAA1 (5'-AMP-activated protein kinase catalytic subunit alpha-1) inhibits CFTR [BioGRID, HINT, HPRD, PhosphoPoint, PhosphoSite, SIGNOR, iPTMnet, phosphoELM; PMID 10862786, 20861072, 19095655, 19419994, 20952391, 24727471, 26079370]
6. STUB1 (E3 ubiquitin-protein ligase CHIP) inhibits CFTR [HINT, SIGNOR; PMID 15215316, 15611333, 19056735, 21898230, 26618866, 11146634, 25879443]
7. PRKDC (DNA-dependent protein kinase catalytic subunit) acts on CFTR [HINT, NetworKIN, SPIKE; PMID 17110338, 26618866, 29924966, 17570479, 17145710]
8. LMTK2 (Serine/threonine-protein kinase LMTK2) inhibits CFTR [HPRD, PhosphoSite, RLIMS-P, SIGNOR, Sparser, iPTMnet, phosphoELM; PMID 24727471, 26835446, 29631601, 33880743]
9. PRKCA (Protein kinase C alpha type) activates CFTR [BEL-Large-Corpus, HPRD, PhosphoNetworks, PhosphoPoint, PhosphoSite, SIGNOR, iPTMnet, phosphoELM; PMID 1377674, 92316961, 26888287, 15212693]
10. PRKG1 (cGMP-dependent protein kinase 1) activates CFTR [HPRD, NetworKIN, PhosphoPoint, PhosphoSite, SIGNOR, iPTMnet, phosphoELM; PMID 1377674, 17570479, 92316961, 10581361]
11. RNF5 (E3 ubiquitin-protein ligase RNF5) inhibits CFTR [HINT, HPRD, IntAct, SIGNOR, SPIKE; PMID 16901789, 26618866, 21148293, 17145710]
12. HSP90AA1 (Heat shock protein HSP 90-alpha) acts on CFTR [CellTalkDB, Cellinker, EMBRACE, Fantom5, HINT, Ramilowski2015, connectomeDB2020, iTALK, talklr; PMID 9843494, 10982807, 29924966]
13. SYK (Tyrosine-protein kinase SYK) acts on CFTR [PhosphoSite, REACH, Sparser, iPTMnet; PMID 21807898, 26835446, 30319426]
14. BCR (Breakpoint cluster region protein) acts on CFTR [PhosphoPoint, SPIKE; PMID 15494376, 17145710]
15. CSNK2A1 (Casein kinase II subunit alpha) activates (majority of sources) or inhibits CFTR [PhosphoSite, SIGNOR, iPTMnet; PMID 17289674, 21930781]
16. PRKG2 (cGMP-dependent protein kinase 2) acts on CFTR [PhosphoPoint, PhosphoSite; PMID 1377674, 92316961]
17. TJP1 (Tight junction protein 1) acts on CFTR [Cellinker, KEGG, SPIKE; PMID 25107366, 17145710]
18. DNAJC5 (DnaJ homolog subfamily C member 5) inhibits CFTR [HPRD, Wang; PMID 12039948]
19. LYN (Tyrosine-protein kinase Lyn) acts on CFTR [RLIMS-P, iPTMnet; PMID 24178769]
20. MARCHF2 (E3 ubiquitin-protein ligase MARCHF2) inhibits CFTR [BioGRID, SIGNOR; PMID 23818989]
21. NFE2L2 (Nuclear factor erythroid 2-related factor 2) inhibits CFTR [NRF2ome; PMID 20309604]
22. PRKAA1+PRKAA2+PRKAB1+PRKAB2+PRKAG1+PRKAG2+PRKAG3 complex inhibits CFTR [SIGNOR; PMID 19095655]
23. PRKAG2 (5'-AMP-activated protein kinase subunit gamma-2) inhibits CFTR [KEGG, SIGNOR; PMID 19095655]
24. PRKCB (Protein kinase C beta type) acts on CFTR [HPRD, NetworKIN, PhosphoSite, phosphoELM; PMID 17570479]
25. PRKCE (Protein kinase C epsilon type) acts on CFTR [HPRD, PhosphoPoint, PhosphoSite, phosphoELM; PMID 11956211]
26. S100A10 (Protein S100-A10) acts on CFTR [CellTalkDB; PMID 19847291]
27. SHANK2 (SH3 and multiple ankyrin repeat domains protein 2) acts on CFTR [CellTalkDB; PMID 14679199]
28. STK39 (STE20/SPS1-related proline-alanine-rich protein kinase) inhibits CFTR [SIGNOR; PMID 21317537]
29. YY1 (Transcriptional repressor protein YY1) inhibits CFTR [NRF2ome; PMID 20309604]
30. Signalling regulators without a cited paper, each inhibits CFTR: MCC, PRKAB1, TGFB1 [Wang]
31. Signalling regulators without a cited paper, each activates CFTR: PIKFYVE, PRKAA2, SGK1, TIMP1 [Wang]
32. Signalling regulators without a cited paper, each acts on CFTR: PRKCD, PRKCG, PRKX, PRKY [HPRD, PhosphoSite, phosphoELM]
33. YY1 (Transcriptional repressor protein YY1) induces transcription of CFTR [ExTRI, NTNU.Curated, Pavlidis2021, TRRUST, DoRothEA confidence D; PMID 10652351, 16170155, 20309604, 23560079]
34. NFKB1 complex induces transcription of CFTR [ExTRI, TRRUST; PMID 11114294, 19247502, 20644644]
35. NFKB1+NFKB2 complex induces transcription of CFTR [ExTRI, TRRUST; PMID 11114294, 19247502, 20644644]
36. NFKB1+REL complex induces transcription of CFTR [ExTRI, TRRUST; PMID 11114294, 19247502, 20644644]
37. NFKB1+RELA complex induces transcription of CFTR [ExTRI, TRRUST; PMID 11114294, 19247502, 20644644]
38. NFKB1+RELB complex induces transcription of CFTR [ExTRI, TRRUST; PMID 11114294, 19247502, 20644644]
39. NFKB2 complex induces transcription of CFTR [ExTRI, TRRUST; PMID 11114294, 19247502, 20644644]
40. NFKB2+REL complex induces transcription of CFTR [ExTRI, TRRUST; PMID 11114294, 19247502, 20644644]
41. NFKB2+RELA complex induces transcription of CFTR [ExTRI, TRRUST; PMID 11114294, 19247502, 20644644]
42. NFKB2+RELB complex induces transcription of CFTR [ExTRI, TRRUST; PMID 11114294, 19247502, 20644644]
43. REL complex induces transcription of CFTR [ExTRI, TRRUST; PMID 11114294, 19247502, 20644644]
44. RELA complex induces transcription of CFTR [ExTRI, TRRUST; PMID 11114294, 19247502, 20644644]
45. RELA+RELB complex induces transcription of CFTR [ExTRI, TRRUST; PMID 11114294, 19247502, 20644644]
46. RELB complex induces transcription of CFTR [ExTRI, TRRUST; PMID 11114294, 19247502, 20644644]
47. REL+RELA complex induces transcription of CFTR [ExTRI, TRRUST; PMID 11114294, 19247502, 20644644]
48. REL+RELB complex induces transcription of CFTR [ExTRI, TRRUST; PMID 11114294, 19247502, 20644644]
49. CDX2 (Homeobox protein CDX-2) induces transcription of CFTR [ExTRI, NTNU.Curated, Pavlidis2021, ReMap, TRRUST, DoRothEA confidence A; PMID 19782160, 22671145]
50. CTCF (Transcriptional repressor CTCF) induces transcription of CFTR [DoRothEA-A, ExTRI, HTRI, HTRIdb, PAZAR, DoRothEA confidence A; PMID 19129223, 22422629]
51. HNF1A (Hepatocyte nuclear factor 1-alpha) induces transcription of CFTR [ExTRI, GEREDB, NTNU.Curated, Pavlidis2021; PMID 17848139, 19782160]
52. SP1 (Transcription factor Sp1) induces transcription of CFTR [ExTRI, TRRUST, DoRothEA confidence D; PMID 16877677, 17678620]
53. SP3 (Transcription factor Sp3) induces transcription of CFTR [GEREDB, TRRUST, DoRothEA confidence D; PMID 14766015, 16877677]
54. ATF1 (Cyclic AMP-dependent transcription factor ATF-1) induces transcription of CFTR [ExTRI, GEREDB, RegNetwork, TRED, TRRUST, DoRothEA confidence A; PMID 10075672]
55. CEBPA (CCAAT/enhancer-binding protein alpha) induces transcription of CFTR [NTNU.Curated, PAZAR, RegNetwork, TRED, DoRothEA confidence A; PMID 23560079]
56. CEBPD (CCAAT/enhancer-binding protein delta) induces transcription of CFTR [DoRothEA-A, ExTRI, HTRI, HTRIdb, RegNetwork, TRED, DoRothEA confidence A; PMID 7499410]
57. CUX1 (Homeobox protein cut-like 1) induces transcription of CFTR [ExTRI, GEREDB, TRRUST, DoRothEA confidence D; PMID 10075672]
58. CUX1 (Protein CASP) induces transcription of CFTR [ExTRI, GEREDB, TRRUST, DoRothEA confidence D; PMID 10075672]
59. FOXA1 (Hepatocyte nuclear factor 3-alpha) represses transcription of CFTR [ARACNe-GTEx, PAZAR, ReMap, TRRUST, DoRothEA confidence A; PMID 24440874]
60. FOXA2 (Hepatocyte nuclear factor 3-beta) represses transcription of CFTR [ARACNe-GTEx, TRRUST, DoRothEA confidence A; PMID 24440874]
61. FOXI1 (Forkhead box protein I1) inhibits (majority of sources) or activates CFTR [ExTRI, SIGNOR, TRRUST, DoRothEA confidence D; PMID 20972246]
62. FOXJ1 (Forkhead box protein J1) induces transcription of CFTR [ExTRI, NTNU.Curated; PMID 9096351]
63. NFE2L2 (Nuclear factor erythroid 2-related factor 2) activates (majority of sources) or inhibits CFTR [ExTRI, NTNU.Curated, Pavlidis2021, TRRUST, DoRothEA confidence D; PMID 20309604]
64. NFKB1 (Nuclear factor NF-kappa-B p105 subunit) induces transcription of CFTR [ExTRI, RegNetwork, TRED, TRRUST, DoRothEA confidence A; PMID 11114294]
65. NR3C1 (Glucocorticoid receptor) induces transcription of CFTR [ExTRI, NTNU.Curated; PMID 23325854]
66. PBX1 (Pre-B-cell leukemia transcription factor 1) induces transcription of CFTR [Pavlidis2021; PMID 19782160]
67. RELA (Transcription factor p65) induces transcription of CFTR [ExTRI, RegNetwork, TRED, TRRUST, DoRothEA confidence A; PMID 11114294]
68. SRF (Serum response factor) induces transcription of CFTR [NTNU.Curated, TRRUST, DoRothEA confidence D; PMID 16170155]
69. STAT1 (Signal transducer and activator of transcription 1-alpha/beta) activates (majority of sources) or inhibits CFTR [GEREDB, PAZAR, TRRUST, DoRothEA confidence A; PMID 19061877]
70. TFAP2A (Transcription factor AP-2-alpha) induces transcription of CFTR [RegNetwork, TRED, TRRUST, DoRothEA confidence A; PMID 10652362]
71. USF2 (Upstream stimulatory factor 2) induces transcription of CFTR [ExTRI, NTNU.Curated, TRRUST, DoRothEA confidence D; PMID 23560079]
72. hsa-miR-1246 targets the mRNA of CFTR [miRTarBase; PMID 33420548, 35216222]
73. hsa-miR-145 targets the mRNA of CFTR [miRTarBase; PMID 23436935, 32059764]
74. hsa-miR-223-3p targets the mRNA of CFTR [miRTarBase; PMID 23436935, 32059764]
75. hsa-miR-101-3p targets the mRNA of CFTR [miRTarBase; PMID 23226399]
76. hsa-miR-144-3p targets the mRNA of CFTR [miRTarBase; PMID 23226399]
77. hsa-miR-335 targets the mRNA of CFTR [miRTarBase; PMID 33530577]
78. hsa-miR-433-3p targets the mRNA of CFTR [miRTarBase; PMID 23555973]
79. hsa-miR-494-3p targets the mRNA of CFTR [miRTarBase; PMID 23436935]
80. hsa-miR-509 targets the mRNA of CFTR [miRTarBase; PMID 23555973]
81. Small molecules without a cited paper, each acts on CFTR: 5311 [CancerDrugsDB]
82. Phosphorylation at Thr421 by CSNK2A1 [PhosphoSite]
83. Phosphorylation at Ser422 by CSNK2A1 [PhosphoSite, SIGNOR; PMID 21930781]
84. Phosphorylation at Ser427 by CSNK2A1 [PhosphoSite]
85. Phosphorylation at Ser511 by CSNK2A1 [PhosphoSite, SIGNOR; PMID 21930781]
86. Phosphorylation at Tyr512 by SYK [PhosphoSite, REACH, Sparser; PMID 26835446, 30319426]
87. Phosphorylation at Ser641 by PRKCA [PhosphoSite]
88. Phosphorylation at Ser660 by PRKG1 [HPRD, KEA, PhosphoSite, SIGNOR, phosphoELM; PMID 1377674, 92316961, 10581361]; PRKACA [HPRD, PhosphoSite, SIGNOR, phosphoELM; PMID 1377674, 1716180]; PRKG2 [KEA; PMID 1377674, 92316961]; PRKCA [HPRD, PhosphoNetworks, PhosphoSite, phosphoELM]; PRKX [HPRD, PhosphoSite, phosphoELM]; PRKY [HPRD, PhosphoSite, phosphoELM]
89. Phosphorylation at Ser670 by PRKACA [PhosphoSite]
90. Phosphorylation at Thr682 by PRKCA [PhosphoSite]
91. Phosphorylation at Ser686 by PRKCA [BEL-Large-Corpus, HPRD, KEA, PhosphoSite, SIGNOR, phosphoELM; PMID 1377674, 92316961, 15212693]; PRKCB [HPRD, KEA, PhosphoSite, phosphoELM; PMID 17570479]; PRKCG [HPRD, PhosphoSite, phosphoELM]; PRKCD [HPRD, PhosphoSite, phosphoELM]; PRKCE [HPRD, PhosphoSite, phosphoELM]
92. Phosphorylation at Ser700 by PRKACA [HPRD, KEA, PhosphoSite, SIGNOR, phosphoELM; PMID 1377674, 92316961]; PRKG1 [HPRD, KEA, PhosphoSite, SIGNOR, phosphoELM; PMID 1377674, 92316961]; PRKG2 [KEA; PMID 1377674, 92316961]; PRKX [HPRD, PhosphoSite, phosphoELM]; PRKY [HPRD, PhosphoSite, phosphoELM]
93. Phosphorylation at Ser712 by PRKACA [PhosphoSite, phosphoELM]
94. Phosphorylation at Ser737 by LMTK2 [HPRD, PhosphoSite, RLIMS-P, SIGNOR, Sparser, phosphoELM; PMID 24727471, 26835446, 29631601, 33880743]; PRKACA [HPRD, KEA, PhosphoSite, SIGNOR, phosphoELM; PMID 1377674, 92316961, 19095655]; PRKG1 [HPRD, KEA, PhosphoSite, phosphoELM; PMID 1377674, 92316961]; PRKG2 [KEA; PMID 1377674, 92316961]; PRKAG2 [HPRD, PhosphoSite, SIGNOR, phosphoELM; PMID 19095655]; PRKAG1 [HPRD, PhosphoSite, SIGNOR, phosphoELM; PMID 19095655]; PRKAG3 [HPRD, PhosphoSite, SIGNOR, phosphoELM; PMID 19095655]; PRKAA1 [HPRD, PhosphoSite, SIGNOR, phosphoELM; PMID 19095655]; PRKAB1 [HPRD, PhosphoSite, SIGNOR, phosphoELM; PMID 19095655]; PRKAB2 [HPRD, PhosphoSite, SIGNOR, phosphoELM; PMID 19095655]; PRKAA2 [HPRD, PhosphoSite, SIGNOR, phosphoELM; PMID 19095655]; PRKCA [HPRD, PhosphoNetworks, PhosphoSite, phosphoELM]; PRKX [HPRD, PhosphoSite, phosphoELM]; PRKY [HPRD, PhosphoSite, phosphoELM]
95. Phosphorylation at Ser753 by PRKACA [PhosphoSite, phosphoELM]; PRKX [PhosphoSite, phosphoELM]; PRKY [PhosphoSite, phosphoELM]
96. Phosphorylation at Ser768 by PRKACA [HPRD, KEA, PhosphoSite, SIGNOR, phosphoELM; PMID 1377674, 92316961, 19095655]; PRKG1 [HPRD, KEA, PhosphoSite, phosphoELM; PMID 1377674, 92316961]; PRKG2 [KEA; PMID 1377674, 92316961]; PRKAG2 [SIGNOR; PMID 19095655]; PRKAG1 [SIGNOR; PMID 19095655]; PRKAG3 [SIGNOR; PMID 19095655]; PRKAA1 [HPRD, PhosphoSite, SIGNOR, phosphoELM; PMID 19095655]; PRKAB1 [SIGNOR; PMID 19095655]; PRKAB2 [SIGNOR; PMID 19095655]; PRKAA2 [SIGNOR; PMID 19095655]; PRKX [HPRD, PhosphoSite, phosphoELM]; PRKY [HPRD, PhosphoSite, phosphoELM]
97. Phosphorylation at Ser790 by PRKCA [HPRD, KEA, PhosphoNetworks, PhosphoSite, SIGNOR, phosphoELM; PMID 1377674, 92316961]; PRKCB [HPRD, KEA, PhosphoSite, phosphoELM; PMID 17570479]; PRKCG [HPRD, PhosphoSite, phosphoELM]; PRKCD [HPRD, PhosphoSite, phosphoELM]; PRKCE [HPRD, PhosphoSite, phosphoELM]
98. Phosphorylation at Ser795 by PRKG1 [HPRD, KEA, PhosphoSite, SIGNOR, phosphoELM; PMID 1377674, 17570479, 92316961, 10581361]; PRKACA [HPRD, KEA, PhosphoSite, SIGNOR, phosphoELM; PMID 1377674, 92316961, 1716180]; PRKG2 [KEA; PMID 1377674, 92316961]; PRKCA [HPRD, PhosphoSite, phosphoELM]; PRKX [HPRD, PhosphoSite, phosphoELM]; PRKY [HPRD, PhosphoSite, phosphoELM]
99. Phosphorylation at Ser813 by PRKACA [HPRD, KEA, PhosphoSite, SIGNOR, phosphoELM; PMID 1377674, 92316961, 1716180]; PRKG1 [HPRD, KEA, PhosphoSite, SIGNOR, phosphoELM; PMID 1377674, 92316961, 10581361]; PRKG2 [KEA; PMID 1377674, 92316961]; PRKCA [HPRD, PhosphoNetworks, PhosphoSite, phosphoELM]; PRKAA1 [PhosphoSite]; PRKX [HPRD, PhosphoSite, phosphoELM]; PRKY [HPRD, PhosphoSite, phosphoELM]
100. Phosphorylation at Thr1471 by CSNK2A1 [SIGNOR; PMID 21930781]
101. Binding partners, no direction known: ACTB [HINT, IntAct; PMID 22038833, 25712891, 29924966]; AHSA1 [HINT, SPIKE; PMID 17110338, 26618866, 29924966, 17145710]; AIFM1 [HINT, SPIKE; PMID 17110338, 26618866, 17145710]; ALDOC [HINT, IntAct; PMID 29924966, 35156780]; ANXA5 [HINT, InnateDB; PMID 18773956, 26618866]; AP1B1 [HINT, SPIKE; PMID 17110338, 26618866, 17145710]; ATAD3A [HINT, SPIKE; PMID 17110338, 26618866, 17145710]; ATP2A2 [HINT, SPIKE; PMID 17110338, 26618866, 17145710]; ATP2A3 [HINT, SPIKE; PMID 17110338, 26618866, 17145710]; CALM3 [HINT, IntAct; PMID 26618866, 29924966, 35156780]; CALU [HINT, SPIKE; PMID 17110338, 26618866, 29924966, 17145710]; CANX [HINT, HPRD, IntAct, SPIKE; PMID 12208510, 15105504, 16546175, 17110338, 26618866, 29924966, 17145710]; CAP1 [HINT, IntAct; PMID 26618866, 29924966, 35156780]; CAPNS1 [HINT, SPIKE; PMID 17110338, 26618866, 17145710]; CAPZB [HINT, IntAct; PMID 26618866, 29924966, 35156780]; CD59 [HINT, SPIKE; PMID 17110338, 29924966, 17145710]; CDH1 [HINT, SPIKE; PMID 17110338, 26618866, 17145710]; CFTR [HINT, HPRD, IntAct; PMID 10893422, 11051556, 11707463, 12471024, 12933354, 15528182, 16001079, 19944699, 20150177, 26618866, 29924966, 31201318]; CLIC1 [HINT, IntAct; PMID 26618866, 29924966, 35156780]; CLTCL1 [HINT, SPIKE; PMID 17110338, 26618866, 17145710]; COPB1 [HINT, SPIKE; PMID 17110338, 26618866, 17145710]; COPG1 [HINT, IntAct; PMID 26618866, 29924966, 35156780]; CSE1L [HINT, SPIKE; PMID 17110338, 29924966, 17145710]; CSTB [HINT, SPIKE; PMID 17110338, 29924966, 17145710]; DERL1 [BioGRID, HINT, HPRD, IntAct, SPIKE; PMID 34686332, 16901789, 26618866, 17145710]; DNAJA1 [HINT, HPRD, SPIKE; PMID 17110338, 26618866, 29924966, 10075921, 17145710]; DNAJA2 [HINT, SPIKE; PMID 17110338, 26618866, 17145710]; DNAJB1 [HINT, SPIKE; PMID 17110338, 26618866, 17145710]; DSTN [HINT, IntAct; PMID 26618866, 29924966, 35156780]; ELOB [HINT, SPIKE; PMID 17110338, 26618866, 29924966, 17145710]
102. Binding partners, no direction known: ELOC [HINT, SPIKE; PMID 17110338, 26618866, 29924966, 17145710]; EMD [HINT, SPIKE; PMID 17110338, 26618866, 17145710]; EPCAM [HINT, SPIKE; PMID 17110338, 26618866, 17145710]; ETFA [HINT, IntAct; PMID 26618866, 35156780]; EZR [HINT, HPRD; PMID 26618866, 29924966, 31324722, 10893422]; FHL2 [HINT, IntAct; PMID 26618866, 35156780]; FLNA [HINT, InnateDB; PMID 17235394, 20351101, 29924966]; FLOT2 [HINT, SPIKE; PMID 17110338, 29924966, 17145710]; GNA11 [HINT, SPIKE; PMID 17110338, 26618866, 17145710]; GNAI2 [HINT, SPIKE; PMID 17110338, 26618866, 29924966, 17145710]; GNB2 [HINT, IntAct; PMID 29924966, 35156780]; GRN [HINT, SPIKE; PMID 17110338, 26618866, 29924966, 17145710]; HACD3 [HINT, IntAct; PMID 26618866, 29924966]; HAX1 [HINT, SPIKE; PMID 17110338, 26618866, 17145710]; HSP90AB1 [HINT, SPIKE; PMID 17110338, 29924966, 17145710]; HSPA5 [HINT, SPIKE; PMID 17110338, 22038833, 26618866, 29924966, 17145710]; HSPA9 [HINT, SPIKE; PMID 17110338, 26618866, 29924966, 17145710]; HSPB1 [HINT, SPIKE; PMID 17110338, 26618866, 29924966, 17145710]; HSPD1 [HINT, IntAct, SPIKE; PMID 17110338, 26618866, 29924966, 35156780, 17145710]; IPO7 [HINT, SPIKE; PMID 17110338, 26618866, 17145710]; KCNN4 [IntAct, Lit-BM-17; PMID 27092946]; KLHDC10 [HINT, IntAct; PMID 26618866, 29924966]; KPNB1 [HINT, SPIKE; PMID 17110338, 26618866, 29924966, 17145710]; KRT8 [IntAct, Lit-BM-17; PMID 22038833]; LIMA1 [HINT, SPIKE; PMID 17110338, 26618866, 29924966, 17145710]; LMNA [HINT, SPIKE; PMID 17110338, 26618866, 29924966, 17145710]; LMO7 [HINT, SPIKE; PMID 17110338, 26618866, 29924966, 17145710]; LPAR2 [Lit-BM-17, SPIKE; PMID 16203867, 17145710]; LRRFIP2 [HINT, SPIKE; PMID 17110338, 26618866, 29924966, 17145710]; MYO5B [HINT, InnateDB; PMID 17462998, 29924966]
103. Binding partners, no direction known: NEDD4 [BioGRID, HINT, InnateDB; PMID 19617352, 29924966]; NHERF2 [DOMINO, HINT, HPRD, InnateDB, IntAct, Lit-BM-17, SPIKE; PMID 12369822, 10893422, 16203867, 17110338, 26618866, 15553237, 9671706, 18754678, 28360110, 17145710]; P4HB [HINT, IntAct; PMID 26618866, 29924966]; PCMT1 [HINT, SPIKE; PMID 17110338, 26618866, 29924966, 17145710]; PDCD6 [HINT, SPIKE; PMID 17110338, 26618866, 17145710]; PDIA3 [HINT, IntAct; PMID 26618866, 35156780]; PDIA4 [HINT, IntAct; PMID 26618866, 29924966]; PDZK1 [DOMINO, HINT, HPRD, IntAct, SPIKE; PMID 12471024, 11051556, 12615054, 15553237]; PPP2R1A [HINT, IntAct, Lit-BM-17, SPIKE; PMID 15936019, 17110338, 26618866, 29924966, 17145710]; PPP2R1B [HINT, HPRD; PMID 15936019, 26618866]; PSMD2 [HINT, SPIKE; PMID 17110338, 29924966, 17145710]; PSMD4 [HINT, IntAct; PMID 26618866, 35156780]; PSME2 [HINT, SPIKE; PMID 17110338, 26618866, 29924966, 17145710]; RAB11A [HINT, InnateDB; PMID 17462998, 21455491]; RACK1 [HINT, SPIKE; PMID 17110338, 26618866, 29924966, 17145710]; RBM14 [HINT, IntAct; PMID 29924966, 35156780]; RCN1 [HINT, SPIKE; PMID 17110338, 26618866, 17145710]; RCN2 [HINT, SPIKE; PMID 17110338, 26618866, 29924966, 17145710]; S100A7 [HINT, SPIKE; PMID 17110338, 29924966, 17145710]; S100A9 [HINT, SPIKE; PMID 17110338, 26618866, 29924966, 17145710]; SDHA [HINT, IntAct; PMID 26618866, 29924966, 35156780]; SEC61A1 [HINT, SPIKE; PMID 17110338, 26618866, 29924966, 17145710]; SEC61A2 [HINT, SPIKE; PMID 17110338, 26618866, 17145710]; SFXN3 [HINT, SPIKE; PMID 17110338, 26618866, 17145710]; SLC4A7 [HPRD, InnateDB; PMID 12403779]; STAU1 [HINT, IntAct; PMID 26618866, 35156780]; SVIL [HINT, SPIKE; PMID 17110338, 26618866, 29924966, 17145710]; TFG [HINT, IntAct, SPIKE; PMID 17110338, 35156780, 17145710]; THEM6 [HINT, SPIKE; PMID 17110338, 26618866, 17145710]; TMEM40 [HINT, IntAct; PMID 26618866, 35156780]
104. Binding partners, no direction known: TMEM43 [HINT, SPIKE; PMID 17110338, 26618866, 17145710]; TMOD3 [HINT, SPIKE; PMID 17110338, 26618866, 29924966, 17145710]; TPM3 [HINT, SPIKE; PMID 17110338, 29924966, 17145710]; TRAFD1 [HINT, IntAct; PMID 26618866, 35156780]; TRIM21 [HINT, IntAct; PMID 26618866, 29924966]; USP10 [BioGRID, HINT, IntAct; PMID 20215869, 22904170, 21455491, 35156780]; VAPA [HINT, IntAct; PMID 26618866, 35156780]; VAPB [HINT, IntAct; PMID 26618866, 35156780]; VCP [HINT, SPIKE; PMID 17110338, 26618866, 29924966, 17145710]; VDAC2 [HINT, IntAct; PMID 26618866, 35156780]; VPS4A [HINT, IntAct, SPIKE; PMID 17110338, 26618866, 35156780, 17145710]; VTI1B [InnateDB, IntAct; PMID 18570918, 35156780]; XPNPEP3 [HINT, SPIKE; PMID 17110338, 26618866, 29924966, 17145710]; XPO1 [HINT, SPIKE; PMID 17110338, 26618866, 29924966, 17145710]

Intercellular roles and location: adhesion, cell adhesion, cell surface, extracellular, intracellular, ion channel, plasma membrane, transmembrane, transporter